Left side:
- dUMP [dUMP(2−)]: CHEBI:246422; formula C9H11N2O8P, charge -2; SMILES O=c1ccn([C@H]2C[C@H](O)[C@@H](COP(=O)([O-])[O-])O2)c(=O)[nH]1
- ATP [ATP(4−)]: CHEBI:30616; formula C10H12N5O13P3, charge -4; SMILES Nc1ncnc2c1ncn2[C@@H]1O[C@H](COP(=O)([O-])OP(=O)([O-])OP(=O)([O-])[O-])[C@@H](O)[C@H]1O
Right side:
- dUDP [dUDP(3−)]: CHEBI:60471; formula C9H11N2O11P2, charge -3; SMILES O=c1ccn([C@H]2C[C@H](O)[C@@H](COP(=O)([O-])OP(=O)([O-])[O-])O2)c(=O)[nH]1
- ADP [ADP(3−)]: CHEBI:456216; formula C10H12N5O10P2, charge -3; SMILES Nc1ncnc2c1ncn2[C@@H]1O[C@H](COP(=O)([O-])OP(=O)([O-])[O-])[C@@H](O)[C@H]1O
Reaction SMILES (left to right): O=C1C=CN([C@H]2C[C@H](O)[C@@H](COP(=O)([O-])[O-])O2)C(=O)N1.NC1=NC=NC2=C1N=CN2[C@@H]1O[C@H](COP(=O)([O-])OP(=O)([O-])OP(=O)([O-])[O-])[C@@H](O)[C@H]1O>>O=C1C=CN([C@H]2C[C@H](O)[C@@H](COP(=O)([O-])OP(=O)([O-])[O-])O2)C(=O)N1.NC1=NC=NC2=C1N=CN2[C@@H]1O[C@H](COP(=O)([O-])OP(=O)([O-])[O-])[C@@H](O)[C@H]1O
Status: approved, chemically balanced.

Enzymes curated in Swiss-Prot (1 proteins, 1 organisms):
- Drosophila melanogaster (Fruit fly): Dtymk, Thymidylate kinase (A1ZB29; physiological direction left-to-right; experimental; PMID:38518117)

Literature: PMID:38518117

These participants make up RHEA:30655: dUMP + ATP = dUDP + ADP
Gene Ontology function: GO:0120136 dUMP kinase activity
Cross-references: Reactome R-HSA-73635.6; MetaCyc RXN-14122; Reactome R-HSA-75126.6; KEGG R02098
Specific form of: a 2'-deoxyribonucleoside 5'-phosphate + ATP = a 2'-deoxyribonucleoside 5'-diphosphate + ADP (RHEA:11216)
